U 0126
Bos taurus, Comparative Toxicogenomics Database, MeSH C113580

Interactions in context:
- [Wortmannin co-treated with U 0126] inhibits the reaction [[Estrogens co-treated with ALB protein] results in increased expression of S100G mRNA] (PMID 20149859)
- [Wortmannin co-treated with U 0126] inhibits the reaction [[Estrogens co-treated with ALB protein] results in increased expression of S100G protein] (PMID 20149859)
- U 0126 inhibits the reaction [Colforsin results in increased expression of CXCR4 mRNA] (PMID 24784705)
- U 0126 inhibits the reaction [Lipopolysaccharides results in increased expression of IL1B mRNA] (PMID 22053092)
- U 0126 inhibits the reaction [Lipopolysaccharides results in increased expression of IL6 mRNA] (PMID 22053092)
- U 0126 inhibits the reaction [Lipopolysaccharides results in increased secretion of IL6 protein] (PMID 22053092)
- U 0126 inhibits the reaction [4-nonylphenol results in increased activity of TH protein] (PMID 15486222)

Effects on cell and tissue processes:
- U 0126 inhibits the reaction [quercetin 3'-sulfate results in increased cell population proliferation], in Endothelial Cells (PMID 16611395)
- U 0126 inhibits the reaction [[fumonisin B1 results in increased positive regulation of extracellular matrix constituent secretion] which results in increased DNA transport], in Neutrophils, Extracellular Traps (PMID 32659472)
- U 0126 inhibits the reaction [fumonisin B1 results in increased positive regulation of extracellular matrix constituent secretion], in Neutrophils, Extracellular Traps (PMID 32659472)
- U 0126 inhibits the reaction [fumonisin B1 results in increased positive regulation of reactive oxygen species biosynthetic process], in Neutrophils (PMID 32659472)
